Cd40: innate immunity interactions
Curated in InnateDB. Organism: Mus musculus.

Btk interacts with Cd40 (physical association). anti bait coimmunoprecipitation, macrophage, PMID 21441935; anti tag coimmunoprecipitation, epithelial cell, embryonic kidney cell line, PMID 21441935
Cd40 interacts with Adrbk1 (physical association). anti bait coimmunoprecipitation, T cell, spleen, PMID 22685601
Cd40 interacts with Eef1d (physical association). anti bait coimmunoprecipitation, T cell, spleen, PMID 22685601
Cd40 interacts with Efhd2 (physical association). anti bait coimmunoprecipitation, T cell, spleen, PMID 22685601
Cd40 interacts with Lactb (physical association). anti bait coimmunoprecipitation, T cell, spleen, PMID 22685601
Cd40 interacts with Lgals9 (physical association). anti bait coimmunoprecipitation, T cell, spleen, PMID 22685601
Cd40 interacts with Lsp1 (physical association). anti bait coimmunoprecipitation, T cell, spleen, PMID 22685601
Cd40 interacts with Tmod3 (physical association). anti bait coimmunoprecipitation, T cell, spleen, PMID 22685601
Cd40 interacts with Vdac1 (physical association). anti bait coimmunoprecipitation, T cell, spleen, PMID 22685601
Cd40 interacts with Vdac3 (physical association). anti bait coimmunoprecipitation, T cell, spleen, PMID 22685601
Complex of 4 interactors (physical association). anti bait coimmunoprecipitation, B cell, B-lymphoma cell line, PMID 20614026
Complex of 5 interactors (physical association). anti bait coimmunoprecipitation, B cell, B-lymphoma cell line, PMID 20614026
Complex of 6 interactors (physical association). coimmunoprecipitation, B cell, splenocyte, PMID 18635759
Complex of 8 interactors (physical association). coimmunoprecipitation, B cell, splenocyte, PMID 18635759
Complex of 9 interactors (physical association). coimmunoprecipitation, B cell, splenocyte, PMID 18635759
HSPA4 interacts with Cd40 (physical association; Cd40 dna). affinity chromatography technology, macrophage, macrophage cell line, PMID 12356871
Ikbkb interacts with Cd40 (physical association). coimmunoprecipitation, B cell, splenocyte, PMID 18635759; affinity chromatography technology, PMID 18635759
Nfkb1 interacts with Cd40 (physical association; Cd40 dna). electrophoretic mobility supershift assay, macrophage, ascites, PMID 11751910
Rela interacts with Cd40 (physical association). electrophoretic mobility supershift assay, macrophage, ascites, PMID 11751910; unspecified method, PMID 11751910; chromatin immunoprecipitation assays, dendritic cell, bone marrow, PMID 17660512
Rela interacts with Cd40 (physical association; Cd40 dna). electrophoretic mobility supershift assay, macrophage, ascites, PMID 11751910; unspecified method, PMID 11751910; chromatin immunoprecipitation assays, dendritic cell, bone marrow, PMID 17660512
Sp1 interacts with Cd40 (physical association; Cd40 dna). electrophoretic mobility supershift assay, macrophage, ascites, PMID 11751910; unspecified method, PMID 11751910
Sp3 interacts with Cd40 (physical association; Cd40 dna). electrophoretic mobility supershift assay, macrophage, ascites, PMID 11751910; unspecified method, PMID 11751910
Stat1 interacts with Cd40 (physical association). chromatin immunoprecipitation assays, dendritic cell, bone marrow, PMID 17660512
Traf2 physically interacts with Cd40 (physical interaction). coimmunoprecipitation, B cell, B-cell lymphoma cell, PMID 17878362; gst pull down, kidney cell line, PMID 9990039; coimmunoprecipitation, PMID 10352240
Traf3 physically interacts with Cd40 (physical interaction). gst pull down, fibroblast, PMID 8608943; gst pull down, kidney cell line, PMID 9990039
Traf6 physically interacts with Cd40 (physical interaction). coimmunoprecipitation, B cell, B-cell lymphoma cell, PMID 17878362; two hybrid, PMID 8910514